SPINT1: pathway-derived functional interactions
Reactome functional interaction network. Organism: Homo sapiens.

SPINT1 inhibits (-) [inhibition] HGF, HGFAC, HPN, MST1.
SPINT1 is acted on by [expression control] EGR1, EGR2, EGR3.